ZDB-PUB-181017-3 light
Organism: Danio rerio
Type: Gene Ontology causal activity model
Gene products: parapinopsina

Steps, upstream to downstream:
1. activity of parapinopsina [PMID 30322939]
   is causally upstream of or within step 2 (phototransduction, UV) [PMID 30322939]
2. phototransduction, UV
   occurs in: epiphysis
3. activity of parapinopsina [PMID 30322939]
   is causally upstream of or within step 4 (phototransduction, visible light) [PMID 30322939]
4. phototransduction, visible light
   occurs in: epiphysis